DHEAsulfate (made or released through SULT1A1)
Organism: Homo sapiens

Receptors in cell-cell communication lists:
- PPARA (Peroxisome proliferator-activated receptor alpha): listed by CellPhoneDB v5; Signaling by Dehydroepiandrosterone; ligand-receptor
- PPARD (Peroxisome proliferator-activated receptor delta): listed by CellPhoneDB v5; Signaling by Dehydroepiandrosterone; ligand-receptor
- PPARG (Peroxisome proliferator-activated receptor gamma): listed by CellPhoneDB v5; Signaling by Dehydroepiandrosterone; ligand-receptor